MNXR122662: RXN-9157.c

Reaction: H(+) (MNXM1) + glutathione (MNXM490899) + (2S,4S)-hypoglycin A (MNXM727185) = L-cysteinylglycine (MNXM683) + hypoglycin B (MNXM732002)
Mass and charge balanced.
Compounds:
- H(+) (MNXM1; mnx:PROTON), H, charge 1, SMILES [H+]
- glutathione (MNXM490899; chebi:57925), C10H16N3O6S, charge -1, SMILES [NH3+][C@@H](CCC(=O)N[C@@H](CS)C(=O)NCC(=O)[O-])C(=O)[O-]
- (2S,4S)-hypoglycin A (MNXM727185; chebi:6248), C7H11NO2, charge 0, SMILES C=C1C[C@H]1C[C@H](N)C(=O)O
- L-cysteinylglycine (MNXM683; chebi:61694), C5H10N2O3S, charge 0, SMILES [NH3+][C@@H](CS)C(=O)NCC(=O)[O-]
- hypoglycin B (MNXM732002; chebi:136292), C12H18N2O5, charge 0, SMILES C=C1CC1C[C@H](NC(=O)CC[C@H](N)C(=O)O)C(=O)O
EC numbers: 2.3.2.2 (gamma-glutamyltransferase)

The same reaction in each source database:
- MetaCyc RXN-9157: glutathione + hypoglycin A => hypoglycin B + L-cysteinylglycine
- ModelSEED rxn25402 (RXN-9157.c): GSH + L-Hypoglycin = Cys-Gly + Hypoglycine B
- ModelSEED rxn28445 (RXN-9157.v): GSH + L-Hypoglycin = Cys-Gly + Hypoglycine B
- ModelSEED rxn37798 (RXN-9157.x): GSH + L-Hypoglycin = Cys-Gly + Hypoglycine B
- ModelSEED rxn38472 (RXN-9157.d): GSH + L-Hypoglycin = Cys-Gly + Hypoglycine B
- ModelSEED rxn38473 (RXN-9157.e): GSH + L-Hypoglycin = Cys-Gly + Hypoglycine B
- ModelSEED rxn38474 (RXN-9157.n): GSH + L-Hypoglycin = Cys-Gly + Hypoglycine B
- ModelSEED rxn38475 (RXN-9157.w): GSH + L-Hypoglycin = Cys-Gly + Hypoglycine B
